Causal activity model. Organism: Saccharomyces cerevisiae S288C.

1. chromatin binding, enabled by RIO1 [PMID 30011030]
   occurs in: kinetochore [PMID 30011030]
Other statements:
- RIO1 (located in cytosol) [PMID 30011030]
- RIO1 (located in fungal-type vacuole) [PMID 30011030]
- RIO1 (located in mitochondrion) [PMID 30011030]
- RIO1 (located in nucleus) [PMID 30011030]

Gene products: RIO1

Model: RIO1 Scer